azobenzene
Homo sapiens, Comparative Toxicogenomics Database, MeSH C009850

Azobenzene results in increased activity of protein:
- NR1I3 (PMID 28927721)

Effects on cell and tissue processes:
- CYP2E1 mRNA promotes the reaction [azobenzene results in increased negative regulation of cell population proliferation], in HEK293 Cells (PMID 29555536)
